Caption: Neuromodulation in sickness and behavioral immunity (blue) Drosophila can avoid feeding or laying eggs on infected food by detecting geosmin produced by some fungi, bacteria and cyanobacteria. Geosmin activates ORNs expressing OR56a that project to the DA2 glomerulus in the antennal lobe. They form synaptic contacts with projection neurons specific for this pathway. (red) In infected flies, octopaminergic neurons (OA neurons) can detect peptidoglycan, a component of the bacterial cell wall, and induce a decrease in egg-laying in infected flies. (black) Peptidoglycan also activates the innate immune response via the IMD and Toll pathways that lead to the production of antimicrobial peptides (AMPs). Studies from C. elegans and honeybees suggest that serotonin could form the link between the malaise caused by the ingestion of a pathogen or a toxin and the learned avoidance of the infected food.
Paper: Internal State Dependent Odor Processing and Perception—The Role of Neuromodulation in the Fly Olfactory System. Sercan Sayin, et al. Front Cell Neurosci. 2018;12:11. PMC5797598, F4
Pathway figure: Neuromodulation in sickness and behavioral immunity (blue) Drosophila can avoid feeding or laying eggs on infected food by detecting geosmin produced by some fungi, bacteria and cyanobacteria
